Curated chemical-gene interactions, Comparative Toxicogenomics Database
Organism: Rattus norvegicus

Effects on cell and tissue processes:
- the compound results in increased negative regulation of NMDA glutamate receptor activity, in Corpus Striatum, Dopaminergic Neurons (PMID 7513829)

Compound: 1-(4-chlorobenzoyl)piperazine-2,3-dicarboxylic acid (MeSH C045882)
